MNXR134578: reaction in the MetaNetX namespace

Reaction: 2 1-Formyl-2-indanone (MNXM1370492) + 2 CO2 (MNXM13) = 2 indan-2-one (MNXM5181) + O2 (MNXM735438)
Not balanced or not checked.
Compounds:
- 1-Formyl-2-indanone (MNXM1370492; seedM:cpd04861), C10H8O2, charge 0, SMILES O=CC1=C(O)CC2=CC=CC=C21
- CO2 (MNXM13; chebi:16526), CO2, charge 0, SMILES O=C=O
- indan-2-one (MNXM5181; chebi:27930), C9H8O, charge 0, SMILES O=C1CC2=CC=CC=C2C1
- O2 (MNXM735438; chebi:15379), O2, charge 0, SMILES O=O

The same reaction in each source database:
- ModelSEED rxn03834: 2 CO2 + 2 1-Formyl-2-indanone = O2 + 2 2-Indanone
